MNXR205002: reaction in the MetaNetX namespace

Reaction: glycoursodeoxycholate [side 1] + H(+) [side 2] + ADP [side 2] + phosphate [side 2] = glycoursodeoxycholate [side 2] + ATP [side 2] + H2O [side 2]
Mass and charge balanced. Transport between compartments.

The same reaction in each source database:
- VMH HC02196te: Water [cytosol] + ATP [cytosol] + glycoursodeoxycholate [cytosol] => h [cytosol] + ADP [cytosol] + hydrogenphosphate [cytosol] + glycoursodeoxycholate [extracellular]
